MNXR198230: UDP-glucose:anthocyanidin 3-O-D-glucosyltransferase

Reaction: UDP + Cyanidin 3-O-glucoside = UDP-alpha-D-glucose + IdB 1027
Mass and charge balanced.
Compounds:
- UDP (MNXM1102128; chebi:58223), C9H11N2O12P2, charge -3, SMILES O=C1C=CN([C@@H]2O[C@H](COP(=O)([O-])OP(=O)([O-])[O-])[C@@H](O)[C@H]2O)C(=O)N1
- Cyanidin 3-O-glucoside (MNXM1371016; seedM:cpd05511), C21H20O11, charge 0, SMILES O=C1C=C(O)C=C2OC(C3=CC=C(O)C(O)=C3)=C(O[C@@H]3O[C@H](CO)[C@@H](O)[C@H](O)[C@H]3O)C=C12
- UDP-alpha-D-glucose (MNXM1364019; chebi:58885), C15H22N2O17P2, charge -2, SMILES O=C1C=CN([C@@H]2O[C@H](COP(=O)([O-])OP(=O)([O-])O[C@H]3O[C@H](CO)[C@@H](O)[C@H](O)[C@H]3O)[C@@H](O)[C@H]2O)C(=O)N1
- IdB 1027 (MNXM1372543; seedM:cpd03502), C15H9O6, charge -1, SMILES O=C1C=C([O-])C2=CC(=O)C(C3=CC=C(O)C(O)=C3)OC2=C1
EC numbers: 2.4.1.115 (anthocyanidin 3-O-glucosyltransferase)

The same reaction in each source database:
- ModelSEED rxn04390 (UDP-glucose:anthocyanidin 3-O-D-glucosyltransferase; R06535): UDP-glucose + IdB 1027 = UDP + Cyanidin 3-O-glucoside
- ModelSEED rxn26529 (RXN1F-775.c): IdB 1027 + UDP-GLUCOSE = UDP + Cyanidin 3-O-glucoside
